# Glufosinate
KEGG compound C05042
Also called: Phosphinothricin; 2-Amino-4-(hydroxymethylphosphinyl)butanoic acid

[Properties]
- Formula: C5H12NO4P
- Exact mass: 181.0504
- Mol weight: 181.13

[Classification]
- Pesticides > Pesticides > Herbicides > Organophosphorus herbicides

[Comment]
- L-Phosphinothricin

[Cross-references]
- CAS: 51276-47-2
- PubChem: 7508
- KNApSAcK: C00000797
- NIKKAJI: J8.581B
